Organism: Rattus norvegicus
Source: PhosphoSitePlus regulatory sites

Modified sites with a known effect (6):
- S25 phosphorylation: RQRARLVsKEGRCNI | domain IRK | function: activity, induced | note: phosphorylation of at least two serines necessary for channel activity | PMID 8621594
- S44 phosphorylation: RQRARLVsKEGRCNI | domain IRK | function: activity, induced; intracellular localization; protein conformation | note: translocates to the plasma membrane | PMID 12878206; 16118216; 18311184; 29115510
- S200 phosphorylation: RVANLRKsLLIGSHI | domain IRK_C | function: activity, induced | note: phosphorylation of at least two serines necessary for channel activity | PMID 8621594
- S219 phosphorylation: RVANLRKsLLIGSHI | domain IRK_C | function: activity, induced; protein conformation | PMID 18311184
- S294 phosphorylation: ATCQVRTsYVPEEVL | domain IRK_C | function: activity, induced | note: phosphorylation of at least two serines necessary for channel activity | PMID 8621594
- S313 phosphorylation: ATCQVRTsYVPEEVL | domain IRK_C | function: activity, induced; protein conformation | PMID 18311184

Protein: Kcnj1 (potassium inwardly-rectifying channel, subfamily J, member 1)
Protein type: Channel, potassium; Membrane protein, integral; Membrane protein, multi-pass
UniProt: P35560-2
